thallium nitrate
organism not stated, Comparative Toxicogenomics Database, MeSH C042172

Thallium nitrate affects the activity of protein:
- KCNJ1, KCNJ2 (PMID 11687881)
